(S)-beta-Macrocarpene (cpd20998) in ModelSEED biochemistry

formula C15H24, charge 0, mass 204.0; SMILES CC1=CC[C@@H](C2=CCCC(C)(C)C2)CC1; InChIKey BKRLNEMLMVJATK-CYBMUJFWSA-N

Synonyms: (-)-beta-macrocarpene; (1'S)-4',5,5-trimethyl-1,1'-bi(cyclohexane)-1,3'-diene

KEGG C19752; MetaCyc CPD-12759; ChEBI 61344

Formed in:
- beta-Bisabolene => (S)-beta-Macrocarpene (rxn16467, EC 5.5.1.17)
Consumed in:
- NADPH + O2 + H+ + (S)-beta-Macrocarpene => H2O + NADP + [4-(5,5-dimethylcyclohex-1-en-1-yl)-cyclohex-1-en-1-yl] methanol (rxn23084, EC 1.14.13.-)
- 3 O2 + (S)-beta-Macrocarpene + 3 Reduced flavin <=> 4 H2O + 4 H+ + 3 Flavin + 4-(5,5-dimethylcyclohex-1-en-1-yl)-cyclohex-1-ene-1-carboxylic acid (rxn41696, EC 1.14.14.ce)
- O2 + (S)-beta-Macrocarpene + Reduced flavin <=> H2O + H+ + Flavin + [4-(5,5-dimethylcyclohex-1-en-1-yl)-cyclohex-1-en-1-yl] methanol (rxn47020)
- 3 O2 + (S)-beta-Macrocarpene + 3 reduced [NADPH--hemoprotein reductase] <=> 4 H2O + 4 H+ + 4-(5,5-dimethylcyclohex-1-en-1-yl)-cyclohex-1-ene-1-carboxylic acid + 3 oxidized [NADPH--hemoprotein reductase] (rxn54308)
- O2 + (S)-beta-Macrocarpene + reduced [NADPH--hemoprotein reductase] <=> H2O + H+ + [4-(5,5-dimethylcyclohex-1-en-1-yl)-cyclohex-1-en-1-yl] methanol + oxidized [NADPH--hemoprotein reductase] (rxn54309)